MNXR151268: reaction in the MetaNetX namespace

Reaction: an oxidized rusticyanin (MNXM12551) [side 1] + e(-) (MNXM861) [side 2] = a reduced rusticyanin (MNXM12877) [side 1]
Not balanced or not checked. Transport between compartments.
Compounds:
- an oxidized rusticyanin (MNXM12551; metacycM:Oxidized-Rusticyanins), H2CuN2S2*4, charge 2, SMILES [*]N[Cu+2](N[*])(S[*])S[*]
- e(-) (MNXM861; chebi:10545)
- a reduced rusticyanin (MNXM12877; metacycM:Reduced-Rusticyanins), H2CuN2S2*4, charge 1, SMILES [*]N[Cu+](N[*])(S[*])S[*]

The same reaction in each source database:
- MetaCyc RXN-15834: an oxidized rusticyanin [outside] + E- [inside] => a reduced rusticyanin [outside]
